hsa-miR-34c-5p
Homo sapiens, DIANA-TarBase

Experimentally supported targets (100):
ACSL4, ADGRD1, AKAP10, ANKRD17, ARFGEF2, ARHGAP1, ATP13A3, ATXN7L3B, BIRC2, BLOC1S3, BTBD7, CD48, CDC27, CDC42SE2, CDK12, CDK17, CDK4, CDK6, CDS2, CERS2, CHD1, CHD4, CHD8, CLDN12, CNOT4,
CNPPD1, CTSB, DBNL, DCHS1, DICER1, E2F3, E2F5, ELAVL2, EPB41L3, FAM76A, FNDC3B, FOSL2, FZD3, GANAB, GAS7, GLS, GNPTAB, HCFC1, HK1, HNRNPUL1, IFI35, IFNGR2, IRF2BP2, JOSD2, KATNAL1,
KMT2D, LDHA, LIMD2, LNPEP, LZTFL1, MAML1, MEX3C, MYH9, NFKBIA, NTN1, NTN4, NUP188, NUP210, PIGX, PLK2, PPP1CA, PRMT2IP, PRRC2C, PTDSS2, PTPN11, PTPN23, RAB11FIP2, RAI14, RAPH1, RBCK1,
RBM14, RFX3, RNF24, SERPINE1, STC1, STC2, STEAP3, STK38L, TBC1D23, TBCK, TFEB, TFG, THBS1, TJP2, TNRC18, TOB1, UBN2, USP22, VCL, WASL, XBP1, XRN1, ZBED3, ZEB2, ZFAT
